SOAT1 (Homo sapiens): relations recorded in Recon X
These relations were computed from reaction records, so a cited paper may support only one of the underlying steps.

SOAT1 catalyses a step that follows the step catalysed by ABCA1 [PMID 8407899, 10655069, 12600718, 15850387]; DHCR24 [PMID 6833883, 8049197, 8407899, 9020103, 9756920, 9857049 and 11 more]; DHCR7 [PMID 8049197, 8407899, 9020103, 9465114, 9634533, 9653161 and 11 more]; SLC27A4 [PMID 9, 2009, 10518211, 12856180, 20086080]; STS [PMID 1606923, 8407899, 10049998, 15850387].
SOAT1 catalyses a step that precedes the step catalysed by AACS [PMID 7061490, 8049197, 8407899, 9020103, 9756920, 9857049 and 9 more]; ACAA1 [PMID 6766863, 8407899, 8584017, 9020103, 9857049, 11330072 and 1 more]; ACAA2 [PMID 8407899, 8584017, 9020103, 9857049, 15850387, 18371312]; ACAT1 [PMID 5725512, 8407899, 8584017, 9020103, 9857049, 15850387 and 1 more]; ACAT2 [PMID 8407899, 8584017, 9020103, 9857049, 15733928, 15850387]; ACLY [PMID 1371749, 2295639, 8049197, 8407899, 9020103, 9756920 and 13 more]; ACOT12 [PMID 238571, 2901103, 8407899, 10843999, 14086739, 15850387]; ACOT6 [PMID 8407899, 9153233, 10092594, 10578051, 10817395, 10944470 and 6 more]; ACP2 [PMID 3741411, 6884990, 8407899, 10884298, 12239217, 12543708 and 2 more]; ACP3 [PMID 3741411, 6884990, 8407899, 10884298, 12239217, 12543708 and 2 more]; ACP5 [PMID 3741411, 6884990, 8407899, 10884298, 12239217, 12543708 and 2 more]; ACP6 [PMID 3741411, 6884990, 8407899, 10884298, 12239217, 12543708 and 2 more]; ACSBG2 [PMID 8049197, 8407899, 9020103, 9756920, 9857049, 10438503 and 9 more]; ACSL1 [PMID 1531127, 8049197, 8407899, 9020103, 9756920, 9784915 and 11 more]; ACSL3 [PMID 1531127, 8049197, 8407899, 9020103, 9756920, 9784915 and 15 more]; ACSL4 [PMID 8049197, 8407899, 9756920, 9784915, 10438503, 10479480 and 9 more]; ACSL5 [PMID 1531127, 8049197, 8407899, 9756920, 9784915, 10438503 and 9 more]; ACSS2 [PMID 8049197, 8407899, 9020103, 9756920, 9857049, 10438503 and 6 more]; ALDH1A3 [PMID 6884990, 8407899, 12810727, 15850387]; ALDH3A1 [PMID 6884990, 8407899, 9020103, 9857049, 12810727, 15850387]; ALDH3B1 [PMID 6884990, 8407899, 9020103, 9857049, 12810727, 15850387]; ALDH3B2 [PMID 6884990, 8407899, 9020103, 9857049, 12810727, 15850387]; ALPG [PMID 3741411, 6884990, 8407899, 10884298, 12239217, 12543708 and 2 more]; ALPI [PMID 3741411, 6884990, 8407899, 10884298, 12239217, 12543708 and 2 more]; ALPL [PMID 3741411, 6884990, 8407899, 10884298, 12239217, 12543708 and 2 more].
SOAT1 catalyses a step that precedes the step catalysed by ALPP [PMID 3741411, 6884990, 8407899, 10884298, 12239217, 12543708 and 2 more]; BAAT [PMID 8407899, 9153233, 10092594, 10578051, 10817395, 10884298 and 8 more]; CFAP410 [PMID 1735445, 1988962, 2355017, 6361812, 7892212, 8407899 and 1 more]; CHAT [PMID 8407899, 10861222, 15850387]; CPT1A [PMID 44, 3955080, 7551818, 7977144, 8214594, 8407899 and 33 more]; CPT1B [PMID 44, 3955080, 7551818, 7977144, 8214594, 8407899 and 33 more]; CPT1C [PMID 44, 3955080, 7551818, 7977144, 8214594, 8407899 and 32 more]; CPT2 [PMID 44, 1528846, 3955080, 7551818, 7977144, 8214594 and 33 more]; CRAT [PMID 3759988, 8407899, 11257506, 15850387]; ENPP1 [PMID 3741411, 6884990, 8407899, 10884298, 12239217, 12543708 and 2 more]; FASN [PMID 8407899, 11756679, 15507492, 15850387]; GLYCTK [PMID 4561013, 8407899, 12815048, 15850387]; GPD2 [PMID 1924964, 2009071, 2884217, 7341659, 8407899, 10843999 and 1 more]; HADHB [PMID 7639525, 8407899, 8584017, 9020103, 9857049, 15850387]; IDH1 [PMID 1735445, 1988962, 2355017, 6361812, 7892212, 8407899 and 1 more]; IDH2 [PMID 1735445, 1988962, 2355017, 6361812, 7892212, 8407899 and 1 more]; LEFTY1 [PMID 438652, 6173037, 8407899, 10749848, 10884298, 15026425 and 1 more]; MARK1 [PMID 1735445, 1988962, 2355017, 6361812, 7892212, 8407899 and 1 more]; MYO5B [PMID 8407899, 8584017, 15850387]; NME1 [PMID 1735445, 1988962, 2355017, 6361812, 7892212, 8407899 and 1 more]; NME1-NME2 [PMID 1735445, 1988962, 2355017, 6361812, 7892212, 8407899 and 1 more]; NME2 [PMID 1735445, 1988962, 2355017, 6361812, 7892212, 8407899 and 1 more]; NME3 [PMID 1735445, 1988962, 2355017, 6361812, 7892212, 8407899 and 1 more]; NME4 [PMID 1735445, 1988962, 2355017, 6361812, 7892212, 8407899 and 1 more]; NME5 [PMID 1735445, 1988962, 2355017, 6361812, 7892212, 8407899 and 1 more].
SOAT1 catalyses a step that precedes the step catalysed by NME6 [PMID 1735445, 1988962, 2355017, 6361812, 7892212, 8407899 and 1 more]; NME7 [PMID 1735445, 1988962, 2355017, 6361812, 7892212, 8407899 and 1 more]; NUDT12 [PMID 3741411, 6884990, 8407899, 10884298, 12239217, 12543708 and 2 more]; PFKL [PMID 1735445, 1988962, 2355017, 6361812, 7892212, 8407899 and 1 more]; PFKM [PMID 1735445, 1988962, 2355017, 6361812, 7892212, 8407899 and 1 more]; PFKP [PMID 1735445, 1988962, 2355017, 6361812, 7892212, 8407899 and 1 more]; PKLR [PMID 1735445, 1988962, 2355017, 6361812, 7892212, 8407899 and 1 more]; PKM [PMID 1735445, 1988962, 2355017, 6361812, 7892212, 8407899 and 1 more]; PPCDC [PMID 438652, 6173037, 8407899, 10749848, 10884298, 15026425 and 1 more]; PYCR1 [PMID 438652, 6173037, 8407899, 10749848, 10884298, 15026425 and 1 more]; PYCR2 [PMID 438652, 6173037, 8407899, 10749848, 10884298, 15026425 and 1 more]; PYCR3 [PMID 438652, 6173037, 8407899, 10749848, 10884298, 15026425 and 1 more]; SLC25A16 [PMID 8049197, 8407899, 9756920, 10438503, 11158296, 11584272 and 6 more]; SLC27A2 [PMID 8049197, 8407899, 9020103, 9756920, 9784915, 9857049 and 16 more]; SLC27A3 [PMID 8407899, 15850387, 16357361, 16868315, 17495600, 17901542]; SLC27A4 [PMID 9, 2009, 8407899, 9020103, 9857049, 10518211 and 8 more]; SLC27A5 [PMID 6639941, 8049197, 8407899, 9020103, 9756920, 9857049 and 12 more]; SLC27A6 [PMID 8407899, 15850387, 16357361, 16868315, 17495600, 17901542].
SOAT1 controls consumption of cholesterol [PMID 8049197, 8407899, 9020103, 9756920, 9857049, 10438503 and 4 more].
SOAT1 controls production of cholesteryl ester [PMID 8049197, 8407899, 9756920, 10438503, 11584272, 15850387 and 2 more]; coenzyme A(4-) [PMID 8049197, 8407899, 9020103, 9756920, 9857049, 10438503 and 4 more].